dolichyl-diphosphooligosaccharide biosynthesis

Organism: Homo sapiens
Source: HumanCyc (Pathway Commons 12) MANNOSYL-CHITO-DOLICHOL-BIOSYNTHESIS

Steps, following the curated links (steps without a link are placed after those that make their inputs):

Step 1: a dolichyl phosphate + UDP-N-acetyl-alpha-D-glucosamine → an N-acetylglucosaminyl-diphosphodolichol + uridine-5'-phosphate
Inputs: UDP-N-acetyl-alpha-D-glucosamine + a dolichyl phosphate
Outputs: an N-acetylglucosaminyl-diphosphodolichol + UMP
Location: cytosol
Enzyme or catalyst: G1PT (DPAGT1) [membrane] (EC 2.7.8.15)
Where:
  a dolichyl phosphate = dolichyl phosphate
  an N-acetylglucosaminyl-diphosphodolichol = N-acetyl-D-glucosaminyldiphosphodolichol
Followed by: step 2

Step 2: an N-acetylglucosaminyl-diphosphodolichol + UDP-N-acetyl-alpha-D-glucosamine → an (N-acetylglucosaminyl)2-diphosphodolichol + UDP + H+
Inputs: an N-acetylglucosaminyl-diphosphodolichol + UDP-N-acetyl-alpha-D-glucosamine
Outputs: H+ + UDP + an (N-acetylglucosaminyl)2-diphosphodolichol
Location: cytosol
Enzyme or catalyst: UDP-N-acetylglucosamine transferase subunit ALG13 homolog (EC 2.4.1.141)
Where:
  an (N-acetylglucosaminyl)2-diphosphodolichol = N,N'-diacetylchitobiosyldiphosphodolichol
Followed by: step 3

Step 3: an (N-acetylglucosaminyl)2-diphosphodolichol + GDP-alpha-D-mannose → a mannosyl-(N-acetylglucosaminyl)2-diphosphodolichol + GDP + H+
Inputs: an (N-acetylglucosaminyl)2-diphosphodolichol + GDP-alpha-D-mannose
Outputs: a mannosyl-(N-acetylglucosaminyl)2-diphosphodolichol + H+ + GDP
Location: cytosol
Enzyme or catalyst: Hmat-1 (ALG1) [nucleus] (EC 2.4.1.142)
Where:
  a mannosyl-(N-acetylglucosaminyl)2-diphosphodolichol = beta-D-mannosyldiacetylchitobiosyldiphosphodolichol
Followed by: step 4

Step 4: a mannosyl-(N-acetylglucosaminyl)2-diphosphodolichol + GDP-alpha-D-mannose → a (mannosyl)2-(N-acetylglucosaminyl)2-diphosphodolichol + GDP + H+
Inputs: a mannosyl-(N-acetylglucosaminyl)2-diphosphodolichol + GDP-alpha-D-mannose
Outputs: a (mannosyl)2-(N-acetylglucosaminyl)2-diphosphodolichol + H+ + GDP
Location: cytosol
EC 2.4.1.132
Followed by: step 5

Step 5: a (mannosyl)2-(N-acetylglucosaminyl)2-diphosphodolichol + GDP-alpha-D-mannose → a (mannosyl)3-(N-acetylglucosaminyl)2-diphosphodolichol + GDP + H+
Inputs: a (mannosyl)2-(N-acetylglucosaminyl)2-diphosphodolichol + GDP-alpha-D-mannose
Outputs: H+ + a (mannosyl)3-(N-acetylglucosaminyl)2-diphosphodolichol + GDP
Location: cytosol
EC 2.4.1.257
Followed by: step 6

Step 6: a (mannosyl)3-(N-acetylglucosaminyl)2-diphosphodolichol + 2 GDP-alpha-D-mannose → a (mannosyl)5-(N-acetylglucosaminyl)2-diphosphodolichol + 2 GDP + 2 H+
Inputs: a (mannosyl)3-(N-acetylglucosaminyl)2-diphosphodolichol + 2 GDP-alpha-D-mannose
Outputs: a (mannosyl)5-(N-acetylglucosaminyl)2-diphosphodolichol + 2 H+ + 2 GDP
Location: cytosol
EC 2.4.1.131
Followed by: step 7

Step 7: a (mannosyl)5-(N-acetylglucosaminyl)2-diphosphodolichol + a dolichyl beta-D-mannosyl phosphate → a (mannosyl)6-(N-acetylglucosaminyl)2-diphosphodolichol + a dolichyl phosphate + H+
Inputs: a (mannosyl)5-(N-acetylglucosaminyl)2-diphosphodolichol + a dolichyl beta-D-mannosyl phosphate
Outputs: a (mannosyl)6-(N-acetylglucosaminyl)2-diphosphodolichol + H+ + a dolichyl phosphate
Location: cytosol
Enzyme or catalyst: Dolichyl-P-Man:Man(5)GlcNAc(2)-PP-dolichyl mannosyltransferase (ALG3) [endoplasmic reticulum] (EC 2.4.1.258)
Where:
  a dolichyl beta-D-mannosyl phosphate = dolichyl D-mannosyl phosphate
Followed by: step 8

Step 8: a (mannosyl)6-(N-acetylglucosaminyl)2-diphosphodolichol + a dolichyl beta-D-mannosyl phosphate → a (mannosyl)7-(N-acetylglucosaminyl)2-diphosphodolichol + a dolichyl phosphate + H+
Inputs: a (mannosyl)6-(N-acetylglucosaminyl)2-diphosphodolichol + a dolichyl beta-D-mannosyl phosphate
Outputs: H+ + a dolichyl phosphate + a (mannosyl)7-(N-acetylglucosaminyl)2-diphosphodolichol
Location: cytosol
EC 2.4.1.259
Followed by: step 9

Step 9: a (mannosyl)7-(N-acetylglucosaminyl)2-diphosphodolichol + a dolichyl beta-D-mannosyl phosphate → a (mannosyl)8-(N-acetylglucosaminyl)2-diphosphodolichol + a dolichyl phosphate + H+
Inputs: a dolichyl beta-D-mannosyl phosphate + a (mannosyl)7-(N-acetylglucosaminyl)2-diphosphodolichol
Outputs: a (mannosyl)8-(N-acetylglucosaminyl)2-diphosphodolichol + H+ + a dolichyl phosphate
Location: cytosol
EC 2.4.1.260
Followed by: step 10

Step 10: a (mannosyl)8-(N-acetylglucosaminyl)2-diphosphodolichol + a dolichyl beta-D-mannosyl phosphate → a (mannosyl)9-(N-acetylglucosaminyl)2-diphosphodolichol + a dolichyl phosphate + H+
Inputs: a (mannosyl)8-(N-acetylglucosaminyl)2-diphosphodolichol + a dolichyl beta-D-mannosyl phosphate
Outputs: a (mannosyl)9-(N-acetylglucosaminyl)2-diphosphodolichol + a dolichyl phosphate + H+
Location: cytosol
EC 2.4.1.261
Followed by: step 11

Step 11: a (mannosyl)9-(N-acetylglucosaminyl)2-diphosphodolichol + a dolichyl beta-D-glucosyl phosphate → a glucosyl-(mannosyl)9-(N-acetylglucosaminyl)2-diphosphodolichol + a dolichyl phosphate + H+
Inputs: a dolichyl beta-D-glucosyl phosphate + a (mannosyl)9-(N-acetylglucosaminyl)2-diphosphodolichol
Outputs: H+ + a dolichyl phosphate + a glucosyl-(mannosyl)9-(N-acetylglucosaminyl)2-diphosphodolichol
Location: cytosol
Enzyme or catalyst: Dolichyl pyrophosphate Man9GlcNAc2 alpha-1,3-glucosyltransferase (ALG6) [endoplasmic reticulum] (EC 2.4.1.267)
Where:
  a dolichyl beta-D-glucosyl phosphate = dolichyl beta-D-glucosyl phosphate
Followed by: step 12

Step 12: a glucosyl-(mannosyl)9-(N-acetylglucosaminyl)2-diphosphodolichol + a dolichyl beta-D-glucosyl phosphate → a (glucosyl)2(mannosyl)9-(N-acetylglucosaminyl)2-diphosphodolichol + a dolichyl phosphate + H+
Inputs: a dolichyl beta-D-glucosyl phosphate + a glucosyl-(mannosyl)9-(N-acetylglucosaminyl)2-diphosphodolichol
Outputs: H+ + a dolichyl phosphate + a (glucosyl)2(mannosyl)9-(N-acetylglucosaminyl)2-diphosphodolichol
Location: cytosol
Enzyme or catalyst: Probable dolichyl pyrophosphate Glc1Man9GlcNAc2 alpha-1,3-glucosyltransferase (ALG8) [endoplasmic reticulum] (EC 2.4.1.265)
Followed by: step 13

Step 13: a (glucosyl)2(mannosyl)9-(N-acetylglucosaminyl)2-diphosphodolichol + a dolichyl beta-D-glucosyl phosphate → dolichyl diphosphooligosaccharide + a dolichyl phosphate + H+
Inputs: a dolichyl beta-D-glucosyl phosphate + a (glucosyl)2(mannosyl)9-(N-acetylglucosaminyl)2-diphosphodolichol
Outputs: dolichyl diphosphooligosaccharide + H+ + a dolichyl phosphate
Location: cytosol
EC 2.4.1.256

Step 14: a dolichyl phosphate + GDP-alpha-D-mannose → a dolichyl beta-D-mannosyl phosphate + GDP
Inputs: a dolichyl phosphate + GDP-alpha-D-mannose
Outputs: a dolichyl beta-D-mannosyl phosphate + GDP
Location: cytosol
Enzyme or catalyst: Dolichyl-phosphate mannosyltransferase (EC 2.4.1.83)
Where:
  Dolichyl-phosphate mannosyltransferase = complex of Dolichol-phosphate mannosyltransferase (DPM1), Dolichol-phosphate mannosyltransferase subunit 3 (DPM3), dolichyl-phosphate mannosyltransferase polypeptide 2, regulatory subunit isoform 1

Step 15: UDP-D-glucose + a dolichyl phosphate → a dolichyl beta-D-glucosyl phosphate + UDP
Inputs: a dolichyl phosphate + UDP-D-glucose
Outputs: a dolichyl beta-D-glucosyl phosphate + UDP
Location: cytosol
Enzyme or catalyst: Dolichyl-phosphate beta-glucosyltransferase (ALG5) [membrane] (EC 2.4.1.117)

Participating genes (10): ALG1, ALG13, ALG3, ALG5, ALG6, ALG8, DPAGT1, DPM1, DPM3, dolichyl-phosphate mannosyltransferase polypeptide 2, regulatory subunit isoform 1